# Phenylethanolamine N-methyltransferase (gene PNMT, UniProt P10938, BMDBP00100)

Organism: Bos taurus
Type: enzyme
EC: 2.1.1.28
General function: Involved in phenylethanolamine N-methyltransferase acti
Specific function: Converts noradrenaline to adrenaline.

## Reactions
S-Adenosylmethionine + Norepinephrine => S-Adenosylhomocysteine + Epinephrine
Serotonin + S-Adenosylmethionine => N-Methylserotonin + S-Adenosylhomocysteine
Tryptamine + S-Adenosylmethionine => N-Methyltryptamine + S-Adenosylhomocysteine
S-Adenosylmethionine + Niacinamide => S-Adenosylhomocysteine + 1-Methylnicotinamide

## Pathways
(R)-adrenaline biosynthesis; (R)-adrenaline from (R)-noradrenaline: step 1/1; Catecholamine biosynthesis; Nicotinate and Nicotinamide Metabolism (SMP0087241); Tryptophan Metabolism (SMP0087237); Tyrosine Metabolism (SMP0087235)

## Associated metabolites
S-Adenosylhomocysteine; 2-Hydroxyphenethylamine; S-Adenosylmethionine; N-Methylphenylethanolamine